EC 3.2.1.67: galacturonan 1,4-alpha-galacturonidase

Other names: exopolygalacturonase; galacturan 1,4-alpha-galacturonidase; poly(galacturonate) hydrolase
Class: Hydrolases (EC 3.-.-.-) > Glycosylases (EC 3.2.-.-) > Glycosidases, i.e. enzymes hydrolyzing O- and S-glycosyl compounds (EC 3.2.1.-)
Reaction catalysed:
- [(1->4)-alpha-D-galacturonosyl](n) + H2O = alpha-D-galacturonate + [(1->4)-alpha-D-galacturonosyl](n-1)
Rhea reactions: [(1->4)-alpha-D-galacturonosyl](n) + H2O = alpha-D-galacturonate + [(1->4)-alpha-D-galacturonosyl](n-1) (RHEA:14117)
Comments:
- The enzyme hydrolyzes the first glycosidic bond from the non-reducing end of the substrate.
- It is specific for saturated oligomers of D-homogalacturonan, and is unable to degrade unsaturated substrates or methyl-esterified substrates.
Cofactors recorded on its proteins: NAD(+) (4), Mn(2+) (4)

Swiss-Prot proteins (53 in 22 organisms):
- Arabidopsis thaliana (Mouse-ear cress): PGA3 (P49062), At3g07850 (P49063)
- Aspergillus fischeri (strain ATCC 1020 / DSM 3700 / CBS 544.65 / FGSC A1164 / JCM 1740 / NRRL 181 / WB 181) (Neosartorya fischeri): pgaX (A1DLC1), pgxB (A1DAX2), pgxC (A1D7I1), rgxC (A1D415)
- Aspergillus flavus (strain ATCC 200026 / FGSC A1120 / IAM 13836 / NRRL 3357 / JCM 12722 / SRRC 167): pgaX (B8NG16), pgxB (B8NX60), pgxC (B8MZZ6), rgxA (B8NJB0)
- Aspergillus fumigatus (strain ATCC MYA-4609 / CBS 101355 / FGSC A1100 / Af293) (Neosartorya fumigata): pgaX (Q4WCZ8), pgxB (Q4WBK6), pgxC (Q4WX94)
- Aspergillus fumigatus (strain CBS 144.89 / FGSC A1163 / CEA10) (Neosartorya fumigata): pgaX (B0YDE8), pgxB (B0YAA4), pgxC (B0XYC4)
- Aspergillus nidulans (strain FGSC A4 / ATCC 38163 / CBS 112.46 / NRRL 194 / M139) (Emericella nidulans): pgaX-1 (Q5ASG9), pgaX-2 (Q5ARN5), pgxB (Q873X6)
- Aspergillus niger: pgaX (Q27UB3), pgxA (Q27UB2), pgxB (Q27UB1), pgxC (Q27UB0), rgxA (Q2EQQ2)
- Aspergillus niger (strain ATCC MYA-4892 / CBS 513.88 / FGSC A1513): pgaX (A2R060), pgxA (A2QW66), pgxB (A2QHG0), pgxC (A2QEW2), rgxA (A2QBB4), rgxC (A2RAY7)
- Aspergillus oryzae (strain ATCC 42149 / RIB 40) (Yellow koji mold): pgxB (Q2TW03), pgxC (Q2UQ40), rgxA (Q2UP32)
- Aspergillus terreus (strain NIH 2624 / FGSC A1156): pgaX (Q0CGP0), pgxB (Q0C7H7), pgxC (Q0CXI3)
- Aspergillus tubingensis: pgaX (Q00293)
- Bacillus subtilis (strain 168): lplD (P39130)
- Cochliobolus carbonum (Maize leaf spot fungus) (Bipolaris zeicola): PGX1 (Q00359)
- Lachnoclostridium phytofermentans (strain ATCC 700394 / DSM 18823 / ISDg) (Clostridium phytofermentans): Cphy_3396 (A9KTB9)
- Oenothera organensis (Evening primrose): P24548
- Platanus acerifolia (London plane tree) (Platanus orientalis x Platanus occidentalis): plaa2 (Q6H9K0)
- Rhizopus delemar (strain RA 99-880 / ATCC MYA-4621 / FGSC 9543 / NRRL 43880) (Mucormycosis agent) (Rhizopus arrhizus var. delemar): rpg13 (I1BPS7), rpg14 (I1BYN5), rpg15 (I1BYM7), rpg16 (I1BYN6)
- Salsola kali (Prickly saltwort) (Kali turgidum): W8P8Q3
- Thermoanaerobacter italicus (strain DSM 9252 / Ab9): Thit_1733 (D3T426)
- Thermoanaerobacterium saccharolyticum (strain DSM 8691 / JW/SL-YS485): Tsac_0200 (I3VRU1)
- Verticillium dahliae (strain VdLs.17 / ATCC MYA-4575 / FGSC 10137) (Verticillium wilt): VDAG_03463 (G2WZM1)
- Zea mays (Maize): PG1 (P26216), PG9 (P35338), PG2C (P35339)
